Model-reference adaptive control (MRAC) approach to study regulation in de novo sphingolipid synthesis
Adaptive Control Model Reveals Systematic Feedback and Key Molecules in Metabolic Pathway Regulation. Chang F. Quo, et al. J Comput Biol. 2011 Feb;18(2):169-182. PMC3123842, F1

Model-reference adaptive control (MRAC) approach to study regulation in de novo sphingolipid synthesis. (a) Block diagram of model-reference adaptive control (MRAC); treated cells (plant) follow wild type cells (reference) to minimize the difference in sphingolipid amounts. (b) De novo sphingolipid synthesis pathway with key enzymes in italics; uni-/bi-directional arrows indicate irreversible/reversible reactions respectively; pathway intermediates, e.g., ceramide, sphingomyelin, are highly bioactive.
